# General transcription factor TFIIF complex
Organism: Drosophila melanogaster
Complex Portal accession: CPX-2255

TFIIF is a general transcription factor associated with RNA polymerase II (CPX-2625). It prevents the non-specific interaction of RNA Pol II with DNA and stabilizes the pre-initiation complex (PIC), in particular stabilizing TFIIB within the PIC, thus .promoting initiation and elongation. May also interact with paused Pol II causing a conformational change that facilitates the re-entry into elongation mode.

Gene Ontology: transcription factor TFIIF complex (GO:0005674); RNA polymerase II transcription regulatory region sequence-specific DNA binding (GO:0000977); transcription initiation from RNA polymerase II promoter (GO:0006367); transcription elongation from RNA polymerase II promoter (GO:0006368); RNA polymerase II general transcription initiation factor activity (GO:0016251); nucleus (GO:0005634)

Components:
1. TfIIFbeta (General transcription factor IIF subunit 2, UniProt P41900)
2. TfIIFalpha (General transcription factor IIF subunit 1, UniProt Q05913)

Evidence: biological system reconstruction evidence based on inference from background scientific knowledge used in manual assertion (ECO:0005547)
References: PMID 10908585, PMID 7596813